RHEA:75539: (2E)-decenoate + holo-[ACP] + ATP = (2E)-decenoyl-[ACP] + AMP + diphosphate

Left side:
- (2E)-decenoate: CHEBI:143529; formula C10H17O2, charge -1; SMILES CCCCCCC/C=C/C(=O)[O-]
- holo-[ACP]: GENERIC:9685; reactive part O-(pantetheine-4'-phosphoryl)-L-serine residue (CHEBI:64479)
- ATP [ATP(4−)]: CHEBI:30616; formula C10H12N5O13P3, charge -4; SMILES Nc1ncnc2c1ncn2[C@@H]1O[C@H](COP(=O)([O-])OP(=O)([O-])OP(=O)([O-])[O-])[C@@H](O)[C@H]1O
Right side:
- (2E)-decenoyl-[ACP]: GENERIC:9639; reactive part O-(S-2E-decenoylpantetheine-4'-phosphoryl)-L-serine residue (CHEBI:78467)
- AMP [adenosine 5'-monophosphate(2−)]: CHEBI:456215; formula C10H12N5O7P, charge -2; SMILES Nc1ncnc2c1ncn2[C@@H]1O[C@H](COP(=O)([O-])[O-])[C@@H](O)[C@H]1O
- diphosphate [diphosphate(3−)]: CHEBI:33019; formula HO7P2, charge -3; SMILES O=P([O-])([O-])OP(=O)([O-])O
Reaction SMILES (left to right): CCCCCCC/C=C/C(=O)[O-].*N[C@@H](COP(=O)([O-])OCC(C)(C)[C@@H](O)C(=O)NCCC(=O)NCCS)C(*)=O.NC1=NC=NC2=C1N=CN2[C@@H]1O[C@H](COP(=O)([O-])OP(=O)([O-])OP(=O)([O-])[O-])[C@@H](O)[C@H]1O>>*N[C@@H](COP(=O)([O-])OCC(C)(C)[C@@H](O)C(=O)NCCC(=O)NCCSC(=O)/C=C/CCCCCCC)C(*)=O.NC1=NC=NC2=C1N=CN2[C@@H]1O[C@H](COP(=O)([O-])[O-])[C@@H](O)[C@H]1O.O=P([O-])([O-])OP(=O)([O-])O
Status: approved, chemically balanced.
Specific form of: a (2E)-enoyl fatty acid + holo-[ACP] + ATP = a (2E)-enoyl-[ACP] + AMP + diphosphate (RHEA:74911)

Enzymes curated in Swiss-Prot (1 proteins, 1 organisms):
- Mycobacterium marinum (strain ATCC BAA-535 / M): mmaC, Fatty acid--[acyl-carrier-protein] ligase MmaC (B2HKM1; physiological direction left-to-right; experimental; PMID:28634299)

Literature: PMID:28634299
